Automatic matches of the figure's words to Homo sapiens gene names (unchecked): RHOA, MDM2, HDAC6

Caption: Mutant p53 GOF and hypoxia. In response to hypoxia, p53 mutant forms a complex with hypoxia-inducible factor 1 (HIF-1) that physically binds the SWI/SNF chromatin remodeling complex, promoting expression of extracellular matrix (ECM) components such as Laminin-γ2 and type VIIa1 collagen (COL7A1). On the other hand, increased ECM stiffening induces HDAC6/ Heat shock protein 90 (Hsp90)-dependent stabilization of mutant p53 from ubiquitin-mediated proteolysis, through a mechanism that involves RhoA geranylgeranylation downstream of the mevalonate pathway. The purple and green arrows indicate promotion and inhibition, respectively.
Paper: Do Mutations Turn p53 into an Oncogene?. Consuelo Pitolli, et al. Int J Mol Sci. 2019 Dec;20(24):6241. PMC6940991, F3
Pathway figure: Mutant p53 GOF and hypoxia
